Afg3l1 (MGI:MGI:1928277)
GO-CAM causal activity model. Organism: Mus musculus.

Annotated activities:
- Afg3l1 has metalloendopeptidase activity [sequence alignment: PMID 11549317]
- Afg3l1 acts causally upstream of or within mitochondrial fusion (occurs in fibroblast) [genetic interaction: PMID 20038678]
- Afg3l1 acts causally upstream of or within mitochondrial protein processing [direct assay: PMID 19656850]
- Afg3l1 acts causally upstream of or within mitochondrion organization (occurs in fibroblast) [genetic interaction: PMID 20038678]
- Afg3l1 acts causally upstream of or within cristae formation (occurs in fibroblast) [genetic interaction: PMID 20038678]
Other statements:
- Afg3l1 (located in mitochondrion (part of brain)) [high throughput direct assay: PMID 14651853]
- Afg3l1 (located in mitochondrion (part of heart)) [high throughput direct assay: PMID 14651853]
- Afg3l1 (located in mitochondrion (part of liver)) [high throughput direct assay: PMID 14651853]
- Afg3l1 (located in mitochondrion (part of metanephros)) [high throughput direct assay: PMID 14651853]
- Afg3l1 (located in mitochondrion) [high throughput direct assay: PMID 18614015]
- Afg3l1 (part of m-AAA complex) [direct assay: PMID 19656850]